Signal transduction pathway in HIF-1A regulation
Hypoxia-inducible factor-1 in tumour angiogenesis. Yong-Hong Shi, et al. World J Gastroenterol. 2004 Apr 15;10(8):1082-1087. PMC4656338, F2

Signal transduction pathway in HIF-1α regulation. Oncogenes, growth factors and hypoxia have been documented to regulate HIF-1α protein and increase its transactivity. PI-3K/Akt, Raf-1/MEK/ERK1/2 and p38/JNK pathways were activated in response to oncogenes, growth factors and stress activators such as hypoxia, and carcinogens to different ex-tent in a cell type- and stimulus type-specific manner. GSK and mTOR were two target events of Akt and could contribute to decreasing HIF-1α degradation and increasing HIF-1α pro-tein synthesis. Activated ERK1/2 could mainly up-regulate

Candidate Homo sapiens genes, from OCR of the figure and alias matching: PTEN, MTOR, VHL
